Glyceraldehyde-3-phosphate dehydrogenase (gene GPD, UniProt Q8X1X3, HMDBP13200); also called GAPDH

Organism: Paracoccidioides lutzii
EC: 1.2.1.12
Domains: Gp_dh_C (PF02800), Gp_dh_N (PF00044)

Reactions
reaction R01061 (experimental data)

Pathways
Biosynthesis of amino acids (map01230); Biosynthesis of secondary metabolites (map01110); Carbon metabolism (map01200); glycolysis; Glycolysis / Gluconeogenesis (map00010)

Gene Ontology
Biological process: glycolysis; glucose metabolic process
Cellular component: cytoplasm
Molecular function: glyceraldehyde-3-phosphate dehydrogenase (NAD+) (phosphorylating) activity; NADP binding; NAD binding

References
PMID 22046142, PMID 11418327, PMID 15275662